Ortholog: glycerophosphocholine phosphodiesterase GPCPD1
KEGG ortholog K18695
Symbol: GPCPD1
EC: 3.1.4.2

[Reactions catalysed]
* sn-Glycero-3-phosphocholine + H2O <=> Choline + sn-Glycerol 3-phosphate (R01030)
* sn-Glycero-3-phosphoethanolamine + H2O <=> Ethanolamine + sn-Glycerol 3-phosphate (R01470)

[Pathways]
* Glycerophospholipid metabolism (map00564)
* Choline metabolism in cancer (map05231)

[Functional classification]
* Enzymes > 3. Hydrolases > 3.1  Acting on ester bonds > 3.1.4  Phosphoric-diester hydrolases > 3.1.4.2  glycerophosphocholine phosphodiesterase

[Genes in model organisms]
* Homo sapiens (human): GPCPD1
* Mus musculus (house mouse): Gpcpd1
* Drosophila melanogaster (fruit fly): CG2818
* Caenorhabditis elegans (nematode): gpcp-1, gpcp-2
* Rattus norvegicus (rat): Gpcpd1
* Danio rerio (zebrafish): gpcpd1

[Cross-references]
* GO: 0047389

[References]
* Okazaki Y et al. A novel glycerophosphodiester phosphodiesterase, GDE5, controls skeletal muscle development via a non-enzymatic mechanism. J Biol Chem 285:27652-63 (2010) doi:10.1074/jbc.M110.106708
